2-(beta-(3-iodo-4-hydroxyphenyl)ethylaminomethyl)tetralone
Homo sapiens, Comparative Toxicogenomics Database, MeSH C048008

2-(beta-(3-iodo-4-hydroxyphenyl)ethylaminomethyl)tetralone binds to protein:
- ADRA1A, ADRA1B, ADRA1D (PMID 9570190)
